Left side:
- (3R)-hydroxyhexanoyl-[ACP]: GENERIC:9630; reactive part O-(S-3R-hydroxyhexanoylpantetheine-4'-phosphoryl)-L-serine residue (CHEBI:78457)
Right side:
- (2E)-hexenoyl-[ACP]: GENERIC:9631; reactive part O-(S-2E-hexenoylpantetheine-4'-phosphoryl)-L-serine residue (CHEBI:78458)
- H2O [water]: CHEBI:15377; formula H2O, charge 0; SMILES O
Reaction SMILES (left to right): *N[C@@H](COP(=O)([O-])OCC(C)(C)[C@@H](O)C(=O)NCCC(=O)NCCSC(=O)C[C@H](O)CCC)C(*)=O>>*N[C@@H](COP(=O)([O-])OCC(C)(C)[C@@H](O)C(=O)NCCC(=O)NCCSC(=O)/C=C/CCC)C(*)=O.[H]O[H]
Status: approved, chemically balanced.

Enzymes curated in Swiss-Prot (8 proteins, 6 organisms):
- Escherichia coli (strain K12): fabA, 3-hydroxydecanoyl-[acyl-carrier-protein] dehydratase (P0A6Q3; physiological direction left-to-right; experimental; PMID:8910376); fabZ, 3-hydroxyacyl-[acyl-carrier-protein] dehydratase FabZ (P0A6Q6; physiological direction left-to-right; experimental; PMID:8910376)
- Homo sapiens (Human): FASN, Fatty acid synthase (P49327; physiological direction left-to-right; experimental; PMID:7567999, PMID:8962082, PMID:9356448); HTD2, Hydroxyacyl-thioester dehydratase type 2, mitochondrial (P86397; physiological direction left-to-right; experimental; PMID:17898086)
- Rattus norvegicus (Rat): Fasn, Fatty acid synthase (P12785; physiological direction left-to-right; experimental; PMID:18096506)
- Bos taurus (Bovine): FASN, Fatty acid synthase (Q71SP7; physiological direction left-to-right; curator inference; PMID:16772574)
- Gallus gallus (Chicken): FASN, Fatty acid synthase (P12276; physiological direction left-to-right; by similarity)
- Mus musculus (Mouse): Fasn, Fatty acid synthase (P19096; physiological direction left-to-right; by similarity)

Literature: PMID:7567999, PMID:9356448, PMID:8910376, PMID:8962082, PMID:18096506

These participants make up RHEA:41828: (3R)-hydroxyhexanoyl-[ACP] = (2E)-hexenoyl-[ACP] + H2O
Gene Ontology function: GO:0019171 (3R)-hydroxyacyl-[acyl-carrier-protein] dehydratase activity
Cross-references: EcoCyc RXN-9520; MetaCyc RXN-9520; KEGG R04954
Specific form of: a (3R)-hydroxyacyl-[ACP] = a (2E)-enoyl-[ACP] + H2O (RHEA:13097)
